MoeH5, GAT superfamily amidotransferase (MITE MITE0000341; uniprot A0A006, genpept ABJ90159.1, wikidata Q37653429)

Organism: Streptomyces ghanaensis ATCC 14672
Cluster: moenomycin A, nosokomycin A, nosokomycin B, moenomycin G (MIBiG BGC0000805)
Cofactors: Adenosine triphosphate, Mg
MoeH5 is a flexible carbohydrate tailoring enzyme performing carboxyamidation using substrates, such as glycine, ammonia and C5N unit to convert the carboxyl group of  terminal sugar of moenomycins (galacturonic acid) into carboxyamidated products - nosokomycins B, moenomycin G, moenomycin A

Reaction 1: other. Carboxyamidation of terminal galacturonate of nosokomycin A with ammonia as a donor substrate
  C=C(C/C=C(\C)CCC=C(C)C)CCC(C)(C)/C=C/CC/C(C)=C\CO[C@@H](COP(=O)(O)O[C@H]1O[C@H](C(N)=O)[C@@](C)(O)[C@H](OC(N)=O)[C@H]1O[C@H]1O[C@@H](CO[C@H]2O[C@@H](CO)[C@H](O)[C@@H](O)[C@@H]2O)[C@H](O[C@H]2O[C@@H](C)[C@H](O[C@H]3O[C@@H](C(=O)O)[C@@H](O)[C@@H](O)[C@@H]3O)[C@@H](O)[C@@H]2NC(C)=O)[C@@H](O)[C@@H]1NC(C)=O)C(=O)O.N => C=C(CC=C(C)CCC=C(C)C)CCC(C)(C)C=CCCC(C)=CCO[C@@H](COP(=O)(O)O[C@H]1O[C@H](C(N)=O)[C@@](C)(O)[C@H](OC(N)=O)[C@H]1O[C@H]1O[C@@H](CO[C@H]2O[C@@H](CO)[C@H](O)[C@@H](O)[C@@H]2O)[C@H](O[C@H]2O[C@@H](C)[C@H](O[C@H]3O[C@@H](C(N)=O)[C@@H](O)[C@@H](O)[C@@H]3O)[C@@H](O)[C@@H]2NC(C)=O)[C@@H](O)[C@@H]1NC(C)=O)C(=O)O + O (carboxyamidation of ammonia ion and nosokomycin A) [intermediate]
  reaction SMARTS: [#7].[#6]=[#6](-[#6]-[#6]-[#6](-[#6]=[#6]-[#6]-[#6]-[#6](=[#6]-[#6]-[#8]\[#6@](-[#6](-[#8])=[#8])-[#6]-[#8]-[#15](-[#8]/[#6@@]1-[#6@](/[#8]/[#6@@]2-[#6@@](\[#7]-[#6](=[#8])-[#6])-[#6@](/[#8])-[#6@@](\[#8]\[#6@@]3-[#6@@](/[#7]-[#6](=[#8])-[#6])-[#6@](\[#8])-[#6@@](/[#8]\[#6@@]4-[#6@@](/[#8])-[#6@](\[#8])-[#6@](\[#8])-[#6@](\[#6](-[#8])=[#8])-[#8]-4)-[#6@](\[#6])-[#8]-3)-[#6@](/[#6]-[#8]/[#6@@]3-[#6@@](\[#8])-[#6@](/[#8])-[#6@@](\[#8])-[#6@](/[#6]-[#8])-[#8]-3)-[#8]-2)-[#6@@](\[#8]-[#6](=[#8])-[#7])-[#6@@](/[#8])(-[#6])-[#6@@](\[#6](=[#8])-[#7])-[#8]-1)(-[#8])=[#8])-[#6])(-[#6])-[#6])-[#6]-[#6]=[#6](-[#6]-[#6]-[#6]=[#6](-[#6])-[#6])-[#6]>>[#6]=[#6](-[#6]-[#6]-[#6](-[#6]=[#6]-[#6]-[#6]-[#6](=[#6]-[#6]-[#8]\[#6@](-[#6](-[#8])=[#8])-[#6]-[#8]-[#15](-[#8]/[#6@@]1-[#6@](/[#8]/[#6@@]2-[#6@@](\[#7]-[#6](=[#8])-[#6])-[#6@](/[#8])-[#6@@](\[#8]\[#6@@]3-[#6@@](/[#7]-[#6](=[#8])-[#6])-[#6@](\[#8])-[#6@@](/[#8]\[#6@@]4-[#6@@](/[#8])-[#6@](\[#8])-[#6@](\[#8])-[#6@](\[#6](=[#8])-[#7])-[#8]-4)-[#6@](\[#6])-[#8]-3)-[#6@](/[#6]-[#8]/[#6@@]3-[#6@@](\[#8])-[#6@](/[#8])-[#6@@](\[#8])-[#6@](/[#6]-[#8])-[#8]-3)-[#8]-2)-[#6@@](\[#8]-[#6](=[#8])-[#7])-[#6@@](/[#8])(-[#6])-[#6@@](\[#6](=[#8])-[#7])-[#8]-1)(-[#8])=[#8])-[#6])(-[#6])-[#6])-[#6]-[#6]=[#6](-[#6]-[#6]-[#6]=[#6](-[#6])-[#6])-[#6].[#8]
  evidence: In vitro assay; doi:10.1111/mmi.12437

References: doi:10.1111/mmi.12437